# Iron
KEGG compound C00023

[Properties]
- Formula: Fe
- Exact mass: 55.9349
- Mol weight: 55.85

[Pathways]
- Chemical carcinogenesis - reactive oxygen species (map05208)

[Networks]
- ERK signaling (cancer) (nt06210)
- Other MAPK signaling (cancer) (nt06211)
- PI3K signaling (cancer) (nt06214)
- TNF signaling (cancer) (nt06223)
- HIF-1 signaling (cancer) (nt06225)
- KEAP1-NRF2 signaling (cancer) (nt06226)

[Classification]
- Risk category of Japanese OTC drugs > Second-class OTC drugs > Crude drugs > Iron powder

[Comment]
- Iron and iron compounds
- Usually existing as +2 or +3 cations
- Iron(2+)
- Iron(3+)
- Iron-sulfur
- Heme

[Cross-references]
- CAS: 7439-89-6
- PubChem: 3325
- ChEBI: 18248
- NIKKAJI: J95.171D
